ITGA3: pathway-derived functional interactions
Reactome functional interaction network. Organism: Homo sapiens.

- ITGA3 acts on [activation] EGFR, HGF, MET.
- ITGA3 acts on [catalysis, same complex] FYN.
- ITGA3 acts on and is acted on by [activation, catalysis, same complex, shared input] PTK2.
- ITGA3 is acted on by [activation] LRP8, RELN, VLDLR.
- ITGA3 is acted on by [catalysis, same complex, shared input] PTK2B.
- ITGA3 is functionally linked, without direction, to [same complex, same reaction, shared input] PLAU, PLAUR.
- ITGA3 is functionally linked, without direction, to [same complex, shared input] ACTB, ACTBL2, ACTG1, ACTN1, ACTN2, ACTN4, BSG, CAV1, COL10A1, COL11A1, COL11A2, COL12A1, COL13A1, COL14A1, COL15A1, COL16A1, COL17A1, COL18A1, COL1A1, COL1A2, COL20A1, COL27A1, COL2A1, COL3A1, COL4A1, COL4A2, COL4A3, COL4A4, COL4A5, COL4A6, COL5A1, COL5A2, COL5A3, COL6A1, COL6A2, COL6A3, COL8A1, COL8A2, COL9A1, COL9A2, COL9A3, CSPG4, DAB1, FLNA, FLNB, FN1, LAMA1, LAMA2, LAMA3, LAMA4, LAMA5, LAMB1, LAMB2, LAMB3, LAMB4, LAMC1, LAMC2, LAMC3, NID1, NTN4, TGFBI, THBS1, VCL, VEGFA, VTN.
- ITGA3 is functionally linked, without direction, to [same complex] ITGB1, ITGB2, ITGB4, ITGB5, ITGB6, ITGB7, ITGB8, ITGBL1.
- ITGA3 is functionally linked, without direction, to [shared input] LIMS1, PARVA, PARVB.